Pathway: L-tryptophan biosynthesis
Organism: Shewanella oneidensis (strain ATCC 700550 / JCM 31522 / CIP 106686 / LMG 19005 / NCIMB 14063 / MR-1)

Class: Amino-acid biosynthesis

Sub-pathway: L-tryptophan from chorismate
Step 2 of 5: Anthranilate phosphoribosyltransferase, gene trpD (SO_3021), UniProt Q8ECV2, EC 2.4.2.18
  N-(5-phospho-beta-D-ribosyl)anthranilate + diphosphate = 5-phospho-alpha-D-ribose 1-diphosphate + anthranilate [RHEA:11768]
  Cofactors: Mg(2+)
  Function: Catalyzes the transfer of the phosphoribosyl group of 5-phosphorylribose-1-pyrophosphate (PRPP) to anthranilate to yield N-(5'-phosphoribosyl)-anthranilate (PRA).
  Evidence for the pathway: by sequence model
Step 5 of 5: Tryptophan synthase alpha chain, gene trpA (SO_3024), UniProt Q8ECU9, EC 4.2.1.20
  (1S,2R)-1-C-(indol-3-yl)glycerol 3-phosphate + L-serine = D-glyceraldehyde 3-phosphate + L-tryptophan + H2O [RHEA:10532]
  Function: The alpha subunit is responsible for the aldol cleavage of indoleglycerol phosphate to indole and glyceraldehyde 3-phosphate.
  Evidence for the pathway: by sequence model
Step 5 of 5: Tryptophan synthase beta chain, gene trpB (SO_3023), UniProt Q8ECV0, EC 4.2.1.20
  (1S,2R)-1-C-(indol-3-yl)glycerol 3-phosphate + L-serine = D-glyceraldehyde 3-phosphate + L-tryptophan + H2O [RHEA:10532]
  Cofactors: pyridoxal 5'-phosphate
  Function: The beta subunit is responsible for the synthesis of L-tryptophan from indole and L-serine.
  Evidence for the pathway: by sequence model
